Organism: Homo sapiens
Source: CellChatDB complex, pathway

Members (8):
1. PTPRD, PTPRS, SLITRK1, SLITRK2, SLITRK3, SLITRK4, SLITRK5, SLITRK6

Category: SLITRK